Text mining of the figure suggests these Homo sapiens genes: COMP, ANGPT1, PDGFRA, PDGFRB, AKT1, PTEN, CND, CREB1, CASP9, PPP2R5C, PPP2CB, PPP2R2B, CHRM2, GNG10, ENG, GNB3, GNG12, PIK3R6, MX2, AKT3, FGFR4, JAK3, GSK3B, RS1, TP53, PDGFA, NTRK2

Caption: Crucial modules in PPI network of PI3K-Akt signaling pathway. (A) module one, (B) module two, (C) module three. Green circles represent miR-96 target genes, blue circles represent miR-99b target genes, the common target genes are in red.
Paper: The High Ratio of the Plasma miR-96/miR-99b Correlated With Poor Prognosis in Patients With Metastatic Colorectal Cancer. Yi Chen, et al. Front Mol Biosci. 2021;8:799060. PMC8762210, F10
Pathway figure: High Ratio of the Plasma miR-96/miR-99b Correlated With Poor Prognosis in Patients With Metastatic Colorectal Cancer
